Lanostane esters

SwissLipids class SLM:000501279.
Parent class: Lanostane derivatives
ChEBI: CHEBI:131747
Lipid structures in the class: 1